Equation: toluene + fumarate = (R)-2-benzylsuccinate
Participants:
- toluene: CHEBI:17578; formula C7H8, charge 0; SMILES Cc1ccccc1
- fumarate [fumarate(2−)]: CHEBI:29806; formula C4H2O4, charge -2; SMILES O=C([O-])/C=C/C(=O)[O-]
- (R)-2-benzylsuccinate: CHEBI:58692; formula C11H10O4, charge -2; SMILES O=C([O-])C[C@@H](Cc1ccccc1)C(=O)[O-]
Reaction SMILES (left to right): CC1=CC=CC=C1.O=C([O-])/C=C/C(=O)[O-]>>O=C([O-])CC(CC1=CC=CC=C1)C(=O)[O-]
Status: approved, chemically balanced.

Enzymes curated in Swiss-Prot (3 proteins, 1 organisms):
- Thauera aromatica: bssC (O87942; experimental; PMID:9632263); bssA (O87943; experimental; PMID:9632263); bssB (O87944; experimental; PMID:9632263)

Literature: PMID:9006019, PMID:8706665, PMID:10589736, PMID:11278506, PMID:17105211, PMID:23865732, PMID:24982148, PMID:9632263, PMID:10525736, PMID:9765580

Enzyme classification: EC 4.1.99.11, benzylsuccinate synthase
Gene Ontology function: GO:0018805 benzylsuccinate synthase activity
Cross-references: MetaCyc RXN-863; KEGG R05598
Rhea entry RHEA:10416.
